Putrescine degradation in Escherichia coli O6:H1 (strain CFT073 / ATCC 700928 / UPEC)

Class: Amine and polyamine degradation

Sub-pathway: 4-aminobutanal from putrescine (transaminase route)
Step 1 of 1: Putrescine aminotransferase, gene patA (c3828), UniProt Q8FDF5, EC 2.6.1.82, 2.6.1.29
  an alkane-alpha,omega-diamine + 2-oxoglutarate => an omega-aminoaldehyde + L-glutamate [RHEA:18217]
  putrescine + 2-oxoglutarate => 1-pyrroline + L-glutamate + H2O [RHEA:12268]
  cadaverine + 2-oxoglutarate => 5-aminopentanal + L-glutamate [RHEA:61624]
  Cofactors: pyridoxal 5'-phosphate
  Evidence for the pathway: by sequence model

Sub-pathway: 4-aminobutanoate from 4-aminobutanal
Step 1 of 1: Gamma-aminobutyraldehyde dehydrogenase, gene patD (c1869), UniProt Q8FHK7, EC 1.2.1.19, 1.2.1.-
  4-aminobutanal + NAD(+) + H2O => 4-aminobutanoate + NADH + 2 H(+) [RHEA:19105]
  5-aminopentanal + NAD(+) + H2O => 5-aminopentanoate + NADH + 2 H(+) [RHEA:61632]
  Evidence for the pathway: by sequence model
